1-(4-carbamoylpyridinium)-4-(4-hydroxyiminomethylpyridinium)but-2-ene
Homo sapiens, Comparative Toxicogenomics Database, MeSH C524716

Interactions in context:
- 1-(4-carbamoylpyridinium)-4-(4-hydroxyiminomethylpyridinium)but-2-ene binds to and results in decreased activity of ACHE protein (PMID 20417629)
- 1-(4-carbamoylpyridinium)-4-(4-hydroxyiminomethylpyridinium)but-2-ene inhibits the reaction [cyclohexyl methylphosphonofluoridate results in decreased activity of ACHE protein] (PMID 26210933)
- 1-(4-carbamoylpyridinium)-4-(4-hydroxyiminomethylpyridinium)but-2-ene inhibits the reaction [Paraoxon results in decreased activity of ACHE protein] (PMID 26210933)
- 1-(4-carbamoylpyridinium)-4-(4-hydroxyiminomethylpyridinium)but-2-ene inhibits the reaction [tabun results in decreased activity of ACHE protein] (PMID 26210933)
